NagR regulon
Lactobacillus casei ATCC 334, RegPrecise 3

Biological process: N-acetylglucosamine utilization
Effector: N-acetylglucosamine-6-phosphate
Regulator family: GntR/Others
Regulator locus tag: LSEI_1807
Regulog: NagR - Lactobacillaceae
Regulator type: Transcription factor
Size: 4 genes in 3 operons
Method: comparative genomics reconstruction; positions are relative to the first gene's start codon

Regulated operons:
Operon glmS
  Sites: AAATTAATATAGACCAATAT at -159 (score 5.3); AAATCTGTCTAAACCAATTT at -48 (score 5.2)
  glmS (LSEI_1019): Glucosamine--fructose-6-phosphate aminotransferase [isomerizing] (EC 2.6.1.16)
Operon nagB
  Sites: ATTACGGTATAGACCACTAT at -77 (score 5); ACATTGGACTAGACCAGATA at -34 (score 5.1)
  nagB (LSEI_2889): Glucosamine-6-phosphate deaminase (EC 3.5.99.6)
Operon nagA-nagR
  Site: ATCTTGGTCTATACCAGTTA at -73 (score 5.3)
  nagA (LSEI_1808): N-acetylglucosamine-6-phosphate deacetylase (EC 3.5.1.25)
  nagR (LSEI_1807): Transcriptional regulator of N-Acetylglucosamine utilization, GntR family
